Reaction catalysed:
- (9Z,12Z)-hexadecadienoyl-CoA + AH2 + O2 = (9Z,12Z,15Z)-hexadecatrienoyl-CoA + A + 2 H2O
Rhea reactions: (9Z,12Z)-hexadecadienoyl-CoA + AH2 + O2 = (9Z,12Z,15Z)-hexadecatrienoyl-CoA + A + 2 H2O (RHEA:37599)
Pathways recorded on its proteins:
- Lipid metabolism; polyunsaturated fatty acid biosynthesis (1)

Swiss-Prot proteins (1 in 1 organisms):
- Sorghum bicolor (Sorghum) (Sorghum vulgare): DES3 (Q594P3)

This is EC 1.14.19.13, acyl-CoA 15-desaturase.
Class: Oxidoreductases (EC 1.-.-.-) > Acting on paired donors, with incorporation or reduction of molecular oxygen. The oxygen incorporated need not be derived from O2 (EC 1.14.-.-) > With oxidation of a pair of donors resulting in the reduction of molecular oxygen to two molecules of water (EC 1.14.19.-)
Comments:
- The enzyme, characterized from the the plant Sorghum bicolor, is involved in the biosynthesis of sorgoleone, an allelopathic compound produced in root hair cells.
- The enzyme inserts a cis double bond at carbon 15.
- When acting on its natural substrate, (9Z,12Z)-hexadeca-9,12-dienoyl-CoA, it produces a product with a terminal double bond.
